Nicotine (part 4 of 4)
Rattus norvegicus, Comparative Toxicogenomics Database, MeSH D009538

- Nicotine results in decreased nucleus organization, in Myocytes, Cardiac (PMID 25280790)
- Nicotine results in decreased oocyte development, in Fetus, Ovary (PMID 30959089)
- Nicotine results in decreased ossification, in Femur, Cancellous Bone (PMID 39207236)
- Nicotine results in decreased ossification involved in bone maturation, in Fetus, Femur (PMID 29981921)
- Nicotine results in decreased ossification involved in bone maturation, in Fetus, Tibia (PMID 29981921)
- Nicotine results in decreased osteoclast differentiation, in Fetus, Bone and Bones (PMID 29981921)
- Nicotine results in decreased placenta development, in Placenta (PMID 24368670, 29486207)
- [Folic Acid co-treated with Vitamin B 12] inhibits the reaction [Nicotine results in increased positive regulation of apoptotic process], in Islets of Langerhans (PMID 29972271)
- Nicotine results in increased positive regulation of apoptotic process, in Islets of Langerhans (PMID 29972271)
- Nicotine results in increased positive regulation of cell population proliferation, in PC12 Cells (PMID 28082123)
- Nicotine results in increased positive regulation of cell size, in Gonads, Adipose Tissue, White, Adipocytes (PMID 29155039)
- Nicotine results in increased positive regulation of cell size, in Myocytes, Cardiac (PMID 25280790)
- Nicotine results in increased positive regulation of collagen fibril organization, in Heart (PMID 25280790)
- Nicotine results in increased positive regulation of corticosterone secretion, in Fetal Blood (PMID 29486207)
- [Nicotine results in increased abundance of Cotinine] which results in increased positive regulation of cytokine production involved in inflammatory response, in Gonads, Adipose Tissue, White (PMID 29617909)
- Folic Acid inhibits the reaction [Nicotine results in increased positive regulation of cytosolic calcium ion concentration], in Islets of Langerhans (PMID 29972271)
- Nicotine results in increased positive regulation of cytosolic calcium ion concentration, in Islets of Langerhans (PMID 29972271)
- Nicotine results in increased positive regulation of dopamine secretion, in Corpus Striatum (PMID 31479693)
- Nicotine results in decreased positive regulation of glial cell differentiation, in Neural Stem Cells, Cells, Cultured (PMID 27816694)
- Nicotine results in increased positive regulation of histone H3-K14 acetylation, in Liver (PMID 24368177)
- Nicotine results in increased positive regulation of histone H3-K9 acetylation, in Liver (PMID 24368177)
- Nicotine results in increased positive regulation of histone H3-K9 dimethylation, in Placenta (PMID 29486207)
- Folic Acid inhibits the reaction [Nicotine results in increased positive regulation of homocysteine metabolic process], in Plasma (PMID 29972271)
- Folic Acid inhibits the reaction [[Nicotine results in increased positive regulation of homocysteine metabolic process] which results in increased abundance of Homocysteine], in Plasma (PMID 29972271)
- Nicotine results in increased positive regulation of homocysteine metabolic process, in Plasma (PMID 29972271)
- [Nicotine results in increased positive regulation of homocysteine metabolic process] which results in increased abundance of Homocysteine, in Plasma (PMID 29972271)
- Nicotine results in increased positive regulation of lipid catabolic process, in Embryo, Mammalian, Ovary (PMID 39824327)
- Nicotine results in increased positive regulation of lung alveolus development, in Pulmonary Alveoli (PMID 22691361)
- Nicotine results in increased positive regulation of male mating behavior (PMID 35026373)
- Dihydro-beta-Erythroidine inhibits the reaction [Nicotine results in increased positive regulation of monoatomic ion transmembrane transport], in Ganglia, Spinal, Neurons, Cells, Cultured (PMID 11600638)
- [Dihydro-beta-Erythroidine results in decreased activity of [CHRNA4 protein binds to CHRNB2 protein]] inhibits the reaction [Nicotine results in increased positive regulation of monoatomic ion transmembrane transport], in Ganglia, Spinal, Neurons, Cells, Cultured (PMID 11600638)
- [Nicotine results in increased activity of [CHRNA3 protein binds to CHRNB4 protein]] which results in increased positive regulation of monoatomic ion transmembrane transport, in Ganglia, Spinal, Neurons, Cells, Cultured (PMID 11600638)
- Nicotine results in increased positive regulation of monoatomic ion transmembrane transport, in Ganglia, Spinal, Neurons, Cells, Cultured (PMID 11600638)
- Nicotine results in increased positive regulation of multicellular organism growth, in Body Regions (PMID 31972234)
- Nicotine promotes the reaction [NGF protein results in increased positive regulation of neuron projection development], in PC12 Cells (PMID 39505136)
- Folic Acid inhibits the reaction [Nicotine results in increased positive regulation of nitric oxide biosynthetic process], in Islets of Langerhans, Mitochondria (PMID 29972271)
- Nicotine results in increased positive regulation of nitric oxide biosynthetic process, in Islets of Langerhans, Mitochondria (PMID 29972271)
- Nicotine results in increased positive regulation of norepinephrine secretion, in PC12 Cells (PMID 21596853)
- SERPINE1 protein promotes the reaction [Nicotine results in increased positive regulation of norepinephrine secretion], in PC12 Cells (PMID 21596853)
- Nicotine results in increased positive regulation of phosphatidylinositol 3-kinase signaling, in PC12 Cells (PMID 28082123)
- Folic Acid inhibits the reaction [Nicotine results in increased positive regulation of reactive oxygen species biosynthetic process], in Islets of Langerhans, Mitochondria (PMID 29972271)
- MitoTEMPO inhibits the reaction [Nicotine results in increased positive regulation of reactive oxygen species biosynthetic process], in PC12 Cells (PMID 39505136)
- Nicotine results in increased positive regulation of reactive oxygen species biosynthetic process, in Islets of Langerhans, Mitochondria (PMID 29972271)
- Nicotine results in increased positive regulation of reactive oxygen species biosynthetic process, in PC12 Cells (PMID 39505136)
- Atorvastatin inhibits the reaction [Nicotine affects positive regulation of superoxide anion generation], in Aorta, Thoracic, Endothelial Cells (PMID 20694523)
- Fenofibrate inhibits the reaction [Nicotine affects positive regulation of superoxide anion generation], in Aorta, Thoracic, Endothelial Cells (PMID 20694523)
- Nicotine affects positive regulation of superoxide anion generation, in Aorta, Thoracic, Endothelial Cells (PMID 20694523)
- Nicotine affects positive regulation of triglyceride biosynthetic process, in Liver (PMID 24368177)
- Atorvastatin inhibits the reaction [Nicotine inhibits the reaction [Acetylcholine inhibits the reaction [Phenylephrine affects positive regulation of vasoconstriction]]], in Aorta, Thoracic, Endothelial Cells (PMID 20694523)
- Fenofibrate inhibits the reaction [Nicotine inhibits the reaction [Acetylcholine inhibits the reaction [Phenylephrine affects positive regulation of vasoconstriction]]], in Aorta, Thoracic, Endothelial Cells (PMID 20694523)
- Nicotine inhibits the reaction [Acetylcholine inhibits the reaction [Phenylephrine affects positive regulation of vasoconstriction]], in Aorta, Thoracic, Endothelial Cells (PMID 20694523)
- Nicotine results in decreased proteoglycan biosynthetic process, in Cartilage, Articular (PMID 39098741)
- Nicotine results in increased pyroptosis, in Cartilage, Articular (PMID 39098741)
- [Nicotine results in increased pyroptosis] which results in increased expression of CASP1 protein, in Cartilage, Articular (PMID 39098741)
- [Nicotine results in increased pyroptosis] which results in increased expression of IL18 protein, in Cartilage, Articular (PMID 39098741)
- [Nicotine results in increased pyroptosis] which results in increased expression of IL1B protein, in Cartilage, Articular (PMID 39098741)
- Nicotine results in increased reactive oxygen species biosynthetic process, in Leydig Cells, Cells, Cultured (PMID 28986172)
- Nicotine results in increased reactive oxygen species metabolic process, in Brain (PMID 23033686)
- Nicotine affects regulation of behavioral fear response, in Nervous System (PMID 24239691)
- Atropine inhibits the reaction [Nicotine results in decreased regulation of blood pressure], in Kidney, Blood Vessels (PMID 18533147)
- Guanethidine inhibits the reaction [Nicotine results in decreased regulation of blood pressure], in Kidney, Blood Vessels (PMID 18533147)
- Hexamethonium inhibits the reaction [Nicotine affects regulation of blood pressure], in Blood Vessels (PMID 7296375)
- Hexamethonium inhibits the reaction [Nicotine results in decreased regulation of blood pressure], in Kidney, Blood Vessels (PMID 18533147)
- Nicotine affects regulation of blood pressure, in Blood Vessels (PMID 7296375)
- Nicotine results in decreased regulation of blood pressure, in Blood Vessels (PMID 9446711)
- Nicotine results in decreased regulation of blood pressure, in Kidney, Blood Vessels (PMID 18533147)
- Nicotine results in increased regulation of blood pressure, in Blood Vessels (PMID 17906372, 18647709, 19684386)
- Phenoxybenzamine inhibits the reaction [Nicotine affects regulation of blood pressure], in Blood Vessels (PMID 7296375)
- Potassium Chloride inhibits the reaction [Nicotine results in decreased regulation of blood pressure], in Kidney, Blood Vessels (PMID 18533147)
- Propranolol inhibits the reaction [Nicotine results in decreased regulation of blood pressure], in Kidney, Blood Vessels (PMID 18533147)
- Nicotine affects regulation of cell size, in Subcutaneous Fat, Adipocytes (PMID 32512034)
- Nicotine affects regulation of corticosterone secretion, in Serum (PMID 31972234)
- Hexamethonium inhibits the reaction [Nicotine results in decreased regulation of heart rate], in Heart (PMID 7296375)
- methylatropine inhibits the reaction [Nicotine results in decreased regulation of heart rate], in Heart (PMID 7296375)
- Nicotine inhibits the reaction [Oxygen deficiency results in increased regulation of heart rate], in Heart (PMID 9181671)
- Nicotine results in decreased regulation of heart rate, in Heart (PMID 3681699, 7296375, 9181671)
- Nicotine results in increased regulation of heart rate, in Heart (PMID 1970267, 19728315, 6489864)
- [Nicotine results in increased abundance of Cotinine] which affects regulation of lipid storage, in Gonads, Adipose Tissue, White (PMID 29617909)
- Nicotine affects regulation of locomotion involved in locomotory behavior, in Nervous System (PMID 24239691)
- Nicotine affects regulation of mitochondrial membrane potential, in Leydig Cells, Cells, Cultured (PMID 28986172)
- Nicotine promotes the reaction [1-Methyl-4-phenylpyridinium results in decreased regulation of mitochondrial membrane potential], in Brain, Mitochondria (PMID 15985439)
- Nicotine promotes the reaction [[Calcium co-treated with Phosphates] results in decreased regulation of mitochondrial membrane potential], in Brain, Mitochondria (PMID 15985439)
- Nicotine affects regulation of nervous system process, in Pedunculopontine Tegmental Nucleus (PMID 9097302)
- Nicotine results in decreased response to hypoxia, in Carotid Body (PMID 27329243)
- Acetylcysteine inhibits the reaction [Nicotine results in increased response to oxidative stress], in Lung (PMID 18068289)
- Acetylcysteine inhibits the reaction [Nicotine results in increased response to oxidative stress], in Liver (PMID 18068289)
- Acetylcysteine inhibits the reaction [Nicotine results in increased response to oxidative stress], in Blood (PMID 18068289)
- allyl sulfide inhibits the reaction [Nicotine results in increased response to oxidative stress], in Lung (PMID 10509436)
- allyl sulfide inhibits the reaction [Nicotine results in increased response to oxidative stress], in Liver (PMID 10509436)
- allyl sulfide inhibits the reaction [Nicotine results in increased response to oxidative stress], in Kidney (PMID 10509436)
- allyl sulfide inhibits the reaction [Nicotine results in increased response to oxidative stress], in Heart (PMID 10509436)
- ferulic acid inhibits the reaction [Nicotine results in increased response to oxidative stress], in Lung (PMID 18068289)
- ferulic acid inhibits the reaction [Nicotine results in increased response to oxidative stress], in Liver (PMID 18068289)
- ferulic acid inhibits the reaction [Nicotine results in increased response to oxidative stress], in Blood (PMID 18068289)
- Glutathione inhibits the reaction [Nicotine results in increased response to oxidative stress], in Myocytes, Cardiac (PMID 20339300)
- [Nicotine co-treated with Ethanol] results in increased response to oxidative stress, in Liver (PMID 11747978)
- [Nicotine co-treated with Ritonavir co-treated with Nicotine] results in increased response to oxidative stress, in Endothelial Cells (PMID 20722969)
- Nicotine inhibits the reaction [3-nitropropionic acid results in increased response to oxidative stress], in Corpus Striatum, Synaptosomes (PMID 15541418)
- Nicotine inhibits the reaction [3-nitropropionic acid results in increased response to oxidative stress], in Cerebral Cortex, Synaptosomes (PMID 15541418)
- Nicotine promotes the reaction [Tetradecanoylphorbol Acetate results in increased response to oxidative stress], in Neutrophils (PMID 3037731)
- Nicotine results in decreased response to oxidative stress, in Spinal Cord (PMID 15135227)
- Nicotine results in increased response to oxidative stress, in Brain, Mitochondria (PMID 9774145)
- Nicotine results in increased response to oxidative stress, in Pancreas (PMID 18343235, 7797095)
- Nicotine results in increased response to oxidative stress, in Insulin-Secreting Cells (PMID 18852877)
- Nicotine results in increased response to oxidative stress, in Myocytes, Cardiac (PMID 20339300)
- Nicotine results in increased response to oxidative stress, in Liver (PMID 10509436, 10906423, 11747978)
- Nicotine results in increased response to oxidative stress, in Lung (PMID 10509436, 10906423, 15925865)
- Nicotine results in increased response to oxidative stress, in Kidney (PMID 10509436)
- Nicotine results in increased response to oxidative stress, in Heart (PMID 10509436, 10906423)
- Nicotine results in increased response to oxidative stress, in PC12 Cells (PMID 15707677)
- Nicotine results in increased response to oxidative stress, in Blood (PMID 18068289)
- Nicotine results in increased response to oxidative stress, in Esophagus, Mucous Membrane (PMID 7720481)
- Nicotine results in increased response to oxidative stress, in Brain (PMID 12948082)
- Nicotine results in increased response to oxidative stress, in Mesencephalon, Cell Line (PMID 17021677)
- Nicotine results in increased response to oxidative stress, in Pancreas, Acinar Cells, Cell Line, Tumor (PMID 18204935)
- Nicotine results in increased response to oxidative stress, in Endothelial Cells (PMID 20722969)
- onion oil inhibits the reaction [Nicotine results in increased response to oxidative stress], in Liver (PMID 10509436, 10906423)
- onion oil inhibits the reaction [Nicotine results in increased response to oxidative stress], in Kidney (PMID 10509436)
- onion oil inhibits the reaction [Nicotine results in increased response to oxidative stress], in Heart (PMID 10509436, 10906423)
- onion oil inhibits the reaction [Nicotine results in increased response to oxidative stress], in Lung (PMID 10509436, 10906423)
- Vitamin E inhibits the reaction [Nicotine results in increased response to oxidative stress], in Liver (PMID 10906423)
- Vitamin E inhibits the reaction [Nicotine results in increased response to oxidative stress], in Lung (PMID 10906423)
- Vitamin E inhibits the reaction [Nicotine results in increased response to oxidative stress], in Heart (PMID 10906423)
- Vitamin E inhibits the reaction [Nicotine results in increased response to oxidative stress], in Brain (PMID 12948082)
- Vitamin E inhibits the reaction [Nicotine results in increased response to oxidative stress], in Endothelial Cells (PMID 20722969)
- [Hexamethonium results in decreased response to toxic substance] which results in decreased susceptibility to Nicotine, in Urinary Bladder (PMID 29501575)
- [methyllycaconitine results in decreased response to toxic substance] which results in decreased susceptibility to Nicotine, in Urinary Bladder (PMID 29501575)
- Nicotine results in increased response to toxic substance, in Urinary Bladder (PMID 29501575)
- [Nicotine results in increased response to toxic substance] which results in increased susceptibility to Butylhydroxybutylnitrosamine, in Urinary Bladder (PMID 29501575)
- Nicotine inhibits the reaction [Dronabinol affects social behavior] (PMID 31583843)
- Nicotine inhibits the reaction [Sodium Acetate results in decreased starch synthase activity] (PMID 31857090)
- Nicotine results in decreased starch synthase activity (PMID 31857090)
- Sodium Acetate inhibits the reaction [Nicotine results in decreased starch synthase activity] (PMID 31857090)
- Nicotine affects superoxide dismutase activity (PMID 23033686)
- Nicotine results in increased superoxide dismutase activity, in Liver (PMID 25662863)
- Nicotine results in decreased testosterone biosynthetic process, in Serum (PMID 28986172, 31846720)
- Nicotine results in decreased testosterone biosynthetic process, in Leydig Cells, Cells, Cultured (PMID 28986172)
- [Nicotine results in decreased testosterone biosynthetic process] which results in decreased abundance of Testosterone, in Serum (PMID 31846720)
- Nicotine results in increased testosterone biosynthetic process, in Serum (PMID 30959089)
- Nicotine results in increased testosterone biosynthetic process, in Fetus, Serum (PMID 30959089)
- [Nicotine results in increased testosterone biosynthetic process] which results in increased abundance of Testosterone, in Serum (PMID 30959089)
- [Nicotine results in increased testosterone biosynthetic process] which results in increased abundance of Testosterone, in Fetus, Serum (PMID 30959089)
- Nicotine results in increased triglyceride biosynthetic process, in Liver (PMID 25662863, 31857090)
- Nicotine results in increased triglyceride biosynthetic process, in Plasma (PMID 31857090)
- Sodium Acetate inhibits the reaction [Nicotine results in increased triglyceride biosynthetic process], in Plasma (PMID 31857090)
- Sodium Acetate inhibits the reaction [Nicotine results in increased triglyceride biosynthetic process], in Liver (PMID 31857090)
- Atorvastatin inhibits the reaction [Nicotine affects triglyceride homeostasis], in Serum (PMID 20694523)
- Fenofibrate inhibits the reaction [Nicotine affects triglyceride homeostasis], in Serum (PMID 20694523)
- Nicotine affects triglyceride homeostasis, in Blood (PMID 24368177)
- Nicotine affects triglyceride homeostasis, in Serum (PMID 20694523, 31972234)
- [Nicotine affects triglyceride homeostasis] which results in decreased abundance of Triglycerides, in Serum (PMID 31972234)
- Nicotine results in decreased trophoblast cell migration, in Placenta, Trophoblasts, Cell Line (PMID 24368670)
- Nicotine results in decreased trophoblast giant cell differentiation, in Placenta, Trophoblasts, Cell Line (PMID 24368670)
- Nicotine results in increased urate biosynthetic process, in Plasma (PMID 31857090)
- Nicotine results in increased urate biosynthetic process, in Liver (PMID 31857090)
- Sodium Acetate inhibits the reaction [Nicotine results in increased urate biosynthetic process], in Plasma (PMID 31857090)
- Sodium Acetate inhibits the reaction [Nicotine results in increased urate biosynthetic process], in Liver (PMID 31857090)
- Nicotine inhibits the reaction [Phenylephrine results in increased vasoconstriction], in Kidney, Blood Vessels (PMID 18533147)
- 3-((3-cholamidopropyl)dimethylammonium)-1-propanesulfonate inhibits the reaction [Nicotine results in increased vasodilation], in Kidney, Blood Vessels (PMID 18533147)
- acetovanillone inhibits the reaction [Nicotine inhibits the reaction [Acetylcholine results in increased vasodilation]], in Basilar Artery (PMID 19246430)
- barium chloride inhibits the reaction [Nicotine results in increased vasodilation], in Kidney, Blood Vessels (PMID 18533147)
- calcitonin gene-related peptide (8-37) inhibits the reaction [Nicotine results in increased vasodilation], in Mesenteric Arteries (PMID 10882393)
- Capsaicin inhibits the reaction [Nicotine results in increased vasodilation], in Mesenteric Arteries (PMID 10882393)
- [capsazepine binds to and results in decreased activity of TRPV1 protein] inhibits the reaction [Nicotine results in increased vasodilation], in Mesenteric Arteries (PMID 15249421)
- [Dihydro-beta-Erythroidine binds to and results in decreased activity of [CHRNA4 protein binds to CHRNB2 protein]] inhibits the reaction [Nicotine results in increased vasodilation], in Cerebral Cortex, Blood Vessels (PMID 19285493)
- Glyburide inhibits the reaction [Nicotine results in increased vasodilation], in Kidney, Blood Vessels (PMID 18533147)
- Guanethidine inhibits the reaction [Nicotine results in increased vasodilation], in Mesenteric Arteries (PMID 10882393)
- Hexamethonium inhibits the reaction [Nicotine results in increased vasodilation], in Mesenteric Arteries (PMID 10882393)
- Mecamylamine inhibits the reaction [Nicotine promotes the reaction [Dopamine results in increased vasodilation]], in Lung, Blood Vessels (PMID 9751225)
- Methylene Blue inhibits the reaction [Nicotine results in increased vasodilation], in Kidney, Blood Vessels (PMID 18533147)
- Nicotine inhibits the reaction [Acetylcholine results in increased vasodilation], in Basilar Artery (PMID 19246430)
- Nicotine inhibits the reaction [Dobutamine affects vasodilation], in Lung, Blood Vessels (PMID 9751225)
- Nicotine promotes the reaction [Dopamine results in increased vasodilation], in Lung, Blood Vessels (PMID 9751225)
- Nicotine results in increased vasodilation, in Pia Mater, Arterioles (PMID 9707209)
- Nicotine results in increased vasodilation, in Mesenteric Arteries (PMID 10882393, 15249421)
- Nicotine results in increased vasodilation, in Kidney, Blood Vessels (PMID 18533147, 21092740)
- Nicotine results in increased vasodilation, in Cerebral Cortex, Blood Vessels (PMID 19285493, 21237144)
- Nicotine results in increased vasodilation, in Basal Nucleus of Meynert, Blood Vessels (PMID 21237144)
- Nitric Oxide deficiency inhibits the reaction [Nicotine results in increased vasodilation], in Kidney, Blood Vessels (PMID 21092740)
- Oxidopamine inhibits the reaction [Nicotine results in increased vasodilation], in Mesenteric Arteries (PMID 10882393)
- Ruthenium Red inhibits the reaction [Nicotine results in increased vasodilation], in Mesenteric Arteries (PMID 15249421)
- Tamoxifen inhibits the reaction [Nicotine results in increased vasodilation], in Kidney, Blood Vessels (PMID 21092740)
- Nicotine results in increased white fat cell proliferation, in Kidney (PMID 29155039)
- Nicotine results in increased white fat cell proliferation, in Subcutaneous Fat (PMID 29155039)
- [Tobacco Smoke Pollution results in increased xenobiotic metabolic process] which results in increased abundance of Nicotine, in Plasma (PMID 27818348)
- [Tobacco Smoke Pollution results in increased xenobiotic metabolic process] which results in increased abundance of Nicotine metabolite, in Urine (PMID 27818348)
